Relations of Homo sapiens MINDY2-DT in Comparative Toxicogenomics Database, through Pathway Commons

MINDY2-DT is affected by BKM120 [PMID 36139627]; sotorasib [PMID 36139627]; trametinib [PMID 36139627].